Fenthion
Homo sapiens, Comparative Toxicogenomics Database, MeSH D005284

Fenthion results in increased expression of mRNA:
- FOS, GADD45A, JUN, MYC, PPP1R15A, SOCS3, TNFAIP3 (PMID 21538558)
- PPARG (PMID 32473317)
- XRCC6 (PMID 33221015)

Fenthion results in decreased expression of mRNA:
- BRCA1, RAD18, RAD51, XRCC2 (PMID 33221015)

Fenthion results in decreased activity of protein:
- ACHE (PMID 14976351)
- BCHE (PMID 24052565)
- DIO1 (PMID 29228274)

Fenthion results in decreased expression of protein:
- RAD51, XRCC2 (PMID 33221015)

Fenthion results in increased activity of protein:
- ESRRG (PMID 20143881)

Fenthion results in increased expression of protein:
- H2AX (PMID 33221015)

Fenthion results in increased expression of:
- NR4A1 (PMID 21538558)

Fenthion metabolite affects the activity of protein:
- TP53 (PMID 35435491)

Interactions in context:
- Dihydrotestosterone inhibits the reaction [Fenthion results in increased activity of AR protein] (PMID 15064155)
- Fenthion inhibits the reaction [[6-fluorotestosterone co-treated with Norgestrel] binds to and results in increased activity of AR protein] (PMID 33049310)
- Fenthion inhibits the reaction [Metribolone results in increased activity of AR protein] (PMID 18324785)
- CYP3A4 protein affects the metabolism of Fenthion (PMID 17110060)
- CYP3A5 protein affects the metabolism of Fenthion (PMID 17110060)
- CYP3A7 protein affects the metabolism of Fenthion (PMID 17110060)
- Fenthion binds to and results in increased activity of ESR1 protein (PMID 33049310)
- Fenthion binds to and results in increased activity of ESR2 protein (PMID 33049310)
- FMO1 protein results in increased oxidation of Fenthion (PMID 14976351)
- Fenthion binds to and results in increased activity of NR1I2 protein (PMID 33049310)
- Fenthion binds to and results in increased activity of PPARG protein (PMID 33049310)
- [terbufos co-treated with Fenthion] results in increased expression of RAD18 mRNA (PMID 33221015)
- Fenthion inhibits the reaction [terbufos results in decreased expression of RAD51 protein] (PMID 33221015)
- terbufos inhibits the reaction [Fenthion results in decreased expression of RAD51 protein] (PMID 33221015)
- [terbufos co-treated with Fenthion] results in increased expression of XRCC2 mRNA (PMID 33221015)
- [terbufos co-treated with Fenthion] results in decreased expression of XRCC6 mRNA (PMID 33221015)
- [terbufos co-treated with Fenthion] results in decreased expression of XRCC6 protein (PMID 33221015)

Effects on cell and tissue processes:
- Fenthion inhibits the reaction [terbufos results in decreased cellular metabolic process], in Hep G2 Cells (PMID 33221015)
- Fenthion inhibits the reaction [terbufos results in decreased cellular metabolic process], in Fetus, Hepatocytes, Cell Line (PMID 33221015)
- Fenthion results in decreased cellular metabolic process, in Hep G2 Cells (PMID 33221015)
- Fenthion results in decreased cellular metabolic process, in Fetus, Hepatocytes, Cell Line (PMID 33221015)
- terbufos inhibits the reaction [Fenthion results in decreased cellular metabolic process], in Hep G2 Cells (PMID 33221015)
- terbufos inhibits the reaction [Fenthion results in decreased cellular metabolic process], in Fetus, Hepatocytes, Cell Line (PMID 33221015)
- Fenthion inhibits the reaction [terbufos results in increased cellular response to DNA damage stimulus], in Hep G2 Cells (PMID 33221015)
- Fenthion results in increased cellular response to DNA damage stimulus, in Hep G2 Cells (PMID 33221015)
- [Fenthion results in increased cellular response to DNA damage stimulus] which results in increased expression of H2AX protein, in Hep G2 Cells (PMID 33221015)
- terbufos inhibits the reaction [Fenthion results in increased cellular response to DNA damage stimulus], in Hep G2 Cells (PMID 33221015)
- Fenthion inhibits the reaction [terbufos results in decreased double-strand break repair via homologous recombination], in Hep G2 Cells (PMID 33221015)
- Fenthion inhibits the reaction [terbufos results in decreased double-strand break repair via homologous recombination], in Fetus, Hepatocytes, Cell Line (PMID 33221015)
- Fenthion results in decreased double-strand break repair via homologous recombination, in Hep G2 Cells (PMID 33221015)
- Fenthion results in decreased double-strand break repair via homologous recombination, in Fetus, Hepatocytes, Cell Line (PMID 33221015)
- terbufos inhibits the reaction [Fenthion results in decreased double-strand break repair via homologous recombination], in Hep G2 Cells (PMID 33221015)
- terbufos inhibits the reaction [Fenthion results in decreased double-strand break repair via homologous recombination], in Fetus, Hepatocytes, Cell Line (PMID 33221015)
